TRMT9B (Homo sapiens): relations recorded in Comparative Toxicogenomics Database
Gene-to-gene relations here were derived automatically, often by joining two papers through a shared chemical. They need not mean that one gene acts on the other.

TRMT9B has its expression controlled by NOG [PMID 27188386].
TRMT9B is affected by 4-nonylphenol [PMID 23626723]; 4-tert-octylphenol [PMID 23626723]; Aflatoxin B2 alpha [PMID 30157460]; Arsenic [PMID 25304211]; BKM120 [PMID 36139627]; N(alpha)-methyl-L-tryptophan [PMID 31054353]; acrylamide [PMID 30807115, 32763439]; aflatoxin B1 [PMID 27153756, 32234424]; all-trans-retinoic acid [PMID 21934132]; benzo[a]pyrene [PMID 27901495, 30157460]; bis(2-ethylhexyl) phthalate [PMID 31163220]; carbamazepine [PMID 25979313]; dorsomorphin [PMID 27188386]; doxorubicin [PMID 29803840]; paracetamol [PMID 29067470]; sodium arsenite [PMID 28589171, 34032870]; sotorasib [PMID 36139627]; trametinib [PMID 36139627]; trichostatin A [PMID 26272509, 27188386]; triclosan [PMID 30510588]; valproic acid [PMID 23179753, 24383497, 26272509, 27188386].